Reaction: H2O + O-Methylserine <-> Pyruvate + Methanol + NH3 (SABIO-RK)

Bacillus sp.: dimethylpropiothetin dethiomethylase (EC 4.4.1.3). Source: Thermostable S-alkylcysteine alpha, beta-lyase from a thermophile: purification and properties (PMID 1368609).
  - H2O + O-Methylserine => Pyruvate + Methanol + NH3; cofactor Pyridoxal phosphate; pH 9.5, 50 °C; Km(O-Methylserine) 0.0193 M, Vmax/Km(O-Methylserine) 0.3333 l g^-1 s^-1, Vmax 0.0065 mol s^-1 g^-1, concentration(O-Methylserine) 0 to 0.01 M, concentration(Pyridoxal phosphate) 1e-05 M